MNXR197040: exo-beta-fructosidase

Reaction: sucrose + D-fructose = 1(F)-beta-D-fructosylsucrose + H2O
Mass and charge balanced.
Compounds:
- sucrose (MNXM1104180; chebi:17992), C12H22O11, charge 0, SMILES OC[C@H]1O[C@@](CO)(O[C@H]2O[C@H](CO)[C@@H](O)[C@H](O)[C@H]2O)[C@@H](O)[C@@H]1O
- D-fructose (MNXM1363862; chebi:37721), C6H12O6, charge 0, SMILES OC[C@H]1OC(O)(CO)[C@@H](O)[C@@H]1O
- 1(F)-beta-D-fructosylsucrose (MNXM6568; chebi:16885), C18H32O16, charge 0, SMILES OC[C@H]1O[C@@](CO)(OC[C@@]2(O[C@H]3O[C@H](CO)[C@@H](O)[C@H](O)[C@H]3O)O[C@H](CO)[C@@H](O)[C@@H]2O)[C@@H](O)[C@@H]1O
- H2O (WATER; mnx:WATER), H2O, charge 0, SMILES [H]O[H]
EC numbers: 3.2.1.153 (fructan beta-(2,1)-fructosidase); 3.2.1.80 (fructan beta-fructosidase)

The same reaction in each source database:
- MetaCyc RXN-1841: 1-kestotriose + H2O => D-fructofuranose + sucrose
- ModelSEED rxn23749 (exo-beta-fructosidase; RXN-1841.c; beta-D-fructan fructohydrolase; exo-beta-D-fructosidase; fructan beta-fructosidase; fructan exohydrolase; polysaccharide beta-fructofuranosidase): H2O + 1F-beta-D-Fructosylsucrose = Sucrose + C10906
- ModelSEED rxn23750 (exo-beta-fructosidase; RXN-1841.v; beta-D-fructan fructohydrolase; exo-beta-D-fructosidase; fructan beta-fructosidase; fructan exohydrolase; polysaccharide beta-fructofuranosidase): H2O + 1F-beta-D-Fructosylsucrose = Sucrose + C10906
- ModelSEED rxn38362 (RXN-1841.e; beta-D-fructan fructohydrolase; exo-beta-D-fructosidase; exo-beta-fructosidase; fructan beta-fructosidase; fructan exohydrolase; polysaccharide beta-fructofuranosidase): H2O + 1F-beta-D-Fructosylsucrose = Sucrose + C10906
- ModelSEED rxn46952: H2O + 1F-beta-D-Fructosylsucrose = Sucrose + D-Fructose
